Organism: Homo sapiens
Source: UniProt tissue, tissue

Members (2):
1. NLGN2, SIRT4

Category: Pancreas islets of Langerhans